Reactions with no subsystem in Philaenus spumarius (part 2 of 5)
Subsystem of Ankrah2018 - The cost of metabolic interactions in symbioses between insects and bacteria with reduced genomes spittlebug symbiosis (BioModels MODEL1806250003), a genome-scale metabolic model of Philaenus spumarius. It holds 862 reactions.

167. phospho-N-acetylmuramoyl-pentapeptide-transferase (meso-2,6-diaminopimelate) (SOD_PAPPT3)
   Undecaprenyl phosphate + UDP-N-acetylmuramoyl-L-alanyl-D-glutamyl-meso-2,6-diaminopimeloyl-D-alanyl-D-alanine → UMP + Undecaprenyl-diphospho-N-acetylmuramoyl-L-alanyl-D-glutamyl-meso-2,6-diaminopimeloyl-D-alanyl-D-alanine  (sodalis)

168. UDP-N-acetylglucosamine-N-acetylmuramyl-(pentapeptide)pyrophosphoryl-undecaprenol N-acetylglucosamine transferase (SOD_UAGPT3)
   UDP-N-acetyl-D-glucosamine + Undecaprenyl-diphospho-N-acetylmuramoyl-L-alanyl-D-glutamyl-meso-2,6-diaminopimeloyl-D-alanyl-D-alanine → H+ + UDP + Undecaprenyl-diphospho-N-acetylmuramoyl-(N-acetylglucosamine)-L-ala-D-glu-meso-2,6-diaminopimeloyl-D-ala-D-ala  (sodalis)

169. murein polymerizing transglycosylase (SOD_MPTG)
   2 Undecaprenyl-diphospho-N-acetylmuramoyl-(N-acetylglucosamine)-L-ala-D-glu-meso-2,6-diaminopimeloyl-D-ala-D-ala → 2 H+ + 2 Undecaprenyl diphosphate + two linked disacharide pentapeptide murein units (uncrosslinked, middle of chain)  (sodalis)

170. murein D,D-carboxypeptidase (murein5p5p) (periplasm) (SOD_MDDCP3pp)
   H2O + two linked disacharide pentapeptide murein units (uncrosslinked, middle of chain) → D-Alanine + two linked disacharide pentapeptide and tetrapeptide murein units (uncrosslinked, middle of chain)  (sodalis)

171. alanine racemase (SOD_ALAR)
   L-Alanine ⇌ D-Alanine  (sodalis)

172. D-Amino acid dehydrogenase (SOD_DAAD)
   H2O + D-Alanine + FAD → Pyruvate + FADH2 + Ammonium  (sodalis)

173. Valine-pyruvate aminotransferase (SOD_VPAMTr)
   Pyruvate + L-Valine ⇌ L-Alanine + 3-Methyl-2-oxobutanoate  (sodalis)

174. 3-methyl-2-oxobutanoate hydroxymethyltransferase (SOD_MOHMT)
   H2O + 3-Methyl-2-oxobutanoate + 5,10-Methylenetetrahydrofolate → 5,6,7,8-Tetrahydrofolate + 2-Dehydropantoate  (sodalis)

175. 8-amino-7-oxononanoate synthase (SOD_AOXSr2)
   L-Alanine + Pimeloyl-[acyl-carrier protein] → CO2 + acyl carrier protein + 8-Amino-7-oxononanoate  (sodalis)

176. adenosylmethionine-8-amino-7-oxononanoate transaminase (SOD_AMAOTr)
   S-Adenosyl-L-methionine + 8-Amino-7-oxononanoate ⇌ S-Adenosyl-4-methylthio-2-oxobutanoate + 7,8-Diaminononanoate  (sodalis)

177. dethiobiotin synthase (SOD_DBTS)
   ATP + CO2 + 7,8-Diaminononanoate → 3 H+ + ADP + Phosphate + Dethiobiotin  (sodalis)

178. Biotin synthase (SOD_BTS5)
   S-Adenosyl-L-methionine + Dethiobiotin + [2Fe-2S] iron-sulfur cluster → H+ + L-Methionine + [2Fe-1S] desulfurated iron-sulfur cluster + Biotin + 5'-Deoxyadenosine  (sodalis)

179. SUF [2Fe-2S] regeneration (SOD_S2FE2SR)
   H2O + ATP + [2Fe-1S] desulfurated iron-sulfur cluster + SufBCD scaffold complex + SufSE with bound sulfur → 5 H+ + ADP + Phosphate + SufBCD with bound [2Fe-2S] cluster + SufSE sulfur acceptor complex  (sodalis)

180. SUF [2Fe-2S] Transfer (SOD_S2FE2ST)
   4 H+ + SufBCD with bound [2Fe-2S] cluster → [2Fe-2S] iron-sulfur cluster + SufBCD scaffold complex  (sodalis)

181. SUF [2Fe-2S] Synthesis (SOD_S2FE2SS)
   H2O + FADH2 + ATP + 2 Fe2+ + SufBCD scaffold complex + 2 SufSE with bound sulfur → 7 H+ + FAD + ADP + Phosphate + SufBCD with bound [2Fe-2S] cluster + 2 SufSE sulfur acceptor complex  (sodalis)

182. SUF [2Fe-2S] Synthesis II (SOD_S2FE2SS2)
   H2O + FADH2 + ATP + 2 Fe2+ + 2 SufSE with bound sulfur + SufBCD with bound [2Fe-2S] cluster → 7 H+ + FAD + ADP + Phosphate + 2 SufSE sulfur acceptor complex + SufBCD with two bound [2Fe-2S] clusters  (sodalis)

183. SUF [4Fe-4S] Reduction (SOD_S4FE4SR)
   2 H+ + FADH2 + SufBCD with two bound [2Fe-2S] clusters → FAD + SufBCD with bound [4Fe-4S] cluster  (sodalis)

184. SUF [4Fe-4S] Transfer (SOD_S4FE4ST)
   4 H+ + SufBCD with bound [4Fe-4S] cluster → SufBCD scaffold complex + [4Fe-4S] iron-sulfur cluster  (sodalis)

185. Lipoate synthase (SOD_LIPOS)
   H+ + NAD+ + 2 S-Adenosyl-L-methionine + [4Fe-4S] iron-sulfur cluster + octanoate (protein bound) → NADH + 2 L-Methionine + [2Fe-2S] iron-sulfur cluster + 2 5'-Deoxyadenosine + 2 Fe2+ + lipoate (protein bound)  (sodalis)

186. 5'-deoxyadenosine nuclosidase (SOD_5DOAN)
   H2O + 5'-Deoxyadenosine → Adenine + 5'-deoxyribose  (sodalis)

187. purine-nucleoside phosphorylase (Adenosine) (SOD_PUNP1)
   Phosphate + Adenosine ⇌ Adenine + alpha-D-Ribose 1-phosphate  (sodalis)

188. adenine phosphoribosyltransferase (SOD_ADPT)
   5-Phospho-alpha-D-ribose 1-diphosphate + Adenine → AMP + Diphosphate  (sodalis)

189. pyrimidine-nucleoside phosphorylase (uracil) (SOD_PYNP2r)
   Phosphate + Uridine ⇌ alpha-D-Ribose 1-phosphate + Uracil  (sodalis)

190. phosphopentomutase (SOD_PPM)
   alpha-D-Ribose 1-phosphate ⇌ alpha-D-Ribose 5-phosphate  (sodalis)

191. phosphoribosylpyrophosphate synthetase (SOD_PRPPS)
   ATP + alpha-D-Ribose 5-phosphate → H+ + AMP + 5-Phospho-alpha-D-ribose 1-diphosphate  (sodalis)

192. ATP phosphoribosyltransferase (SOD_ATPPRT)
   ATP + 5-Phospho-alpha-D-ribose 1-diphosphate → Diphosphate + 1-(5-Phosphoribosyl)-ATP  (sodalis)

193. phosphoribosyl-ATP pyrophosphatase (SOD_PRATPP)
   H2O + 1-(5-Phosphoribosyl)-ATP → H+ + Diphosphate + 1-(5-Phosphoribosyl)-AMP  (sodalis)

194. phosphoribosyl-AMP cyclohydrolase (SOD_PRAMPC)
   H2O + 1-(5-Phosphoribosyl)-AMP → 1-(5-Phosphoribosyl)-5-[(5-phosphoribosylamino)methylideneamino]imidazole-4-carboxamide  (sodalis)

195. 1-(5-phosphoribosyl)-5-[(5-phosphoribosylamino)methylideneamino)imidazole-4-carboxamide isomerase (SOD_PRMICI)
   1-(5-Phosphoribosyl)-5-[(5-phosphoribosylamino)methylideneamino]imidazole-4-carboxamide → 5-[(5-phospho-1-deoxyribulos-1-ylamino)methylideneamino]-1-(5-phosphoribosyl)imidazole-4-carboxamide  (sodalis)

196. Imidazole-glycerol-3-phosphate synthase (SOD_IG3PS)
   L-Glutamine + 5-[(5-phospho-1-deoxyribulos-1-ylamino)methylideneamino]-1-(5-phosphoribosyl)imidazole-4-carboxamide → L-Glutamate + H+ + 5-Amino-1-(5-Phospho-D-ribosyl)imidazole-4-carboxamide + D-erythro-1-(Imidazol-4-yl)glycerol 3-phosphate  (sodalis)

197. imidazoleglycerol-phosphate dehydratase (SOD_IGPDH)
   D-erythro-1-(Imidazol-4-yl)glycerol 3-phosphate → H2O + 3-(Imidazol-4-yl)-2-oxopropyl phosphate  (sodalis)

198. histidinol-phosphate transaminase (SOD_HSTPT)
   L-Glutamate + 3-(Imidazol-4-yl)-2-oxopropyl phosphate → 2-Oxoglutarate + L-Histidinol phosphate  (sodalis)

199. histidinol-phosphatase (SOD_HISTP)
   H2O + L-Histidinol phosphate → Phosphate + L-Histidinol  (sodalis)

200. histidinol dehydrogenase (SOD_HISTD)
   H2O + 2 NAD+ + L-Histidinol → 3 H+ + 2 NADH + L-Histidine  (sodalis)

201. dihydrofolate synthase (SOD_DHFS)
   L-Glutamate + ATP + Dihydropteroate → H+ + ADP + Phosphate + 7,8-Dihydrofolate  (sodalis)

202. Glutamyl-tRNA synthetase (SOD_GLUTRS)
   L-Glutamate + ATP + tRNA (Glu) → AMP + Diphosphate + L-Glutamyl-tRNA(Glu)  (sodalis)

203. glutamyl-tRNA reductase (SOD_GLUTRR)
   H+ + NADPH + L-Glutamyl-tRNA(Glu) → NADP+ + tRNA (Glu) + L-Glutamate 1-semialdehyde  (sodalis)

204. glutamate-1-semialdehyde aminotransferase (SOD_G1SAT)
   L-Glutamate 1-semialdehyde ⇌ 5-Amino-4-oxopentanoate  (sodalis)

205. porphobilinogen synthase (SOD_PPBNGS)
   2 5-Amino-4-oxopentanoate → 2 H2O + H+ + Porphobilinogen  (sodalis)

206. hydroxymethylbilane synthase (SOD_HMBS)
   H2O + 4 Porphobilinogen → 4 Ammonium + Hydroxymethylbilane  (sodalis)

207. uroporphyrinogen-III synthase (SOD_UPP3S)
   Hydroxymethylbilane → H2O + Uroporphyrinogen III  (sodalis)

208. uroporphyrinogen decarboxylase (uroporphyrinogen III) (SOD_UPPDC1)
   4 H+ + Uroporphyrinogen III → 4 CO2 + Coproporphyrinogen III  (sodalis)

209. coproporphyrinogen oxidase (O2 required) (SOD_CPPPGO)
   2 H+ + Coproporphyrinogen III + O2 → 2 H2O + 2 CO2 + Protoporphyrinogen IX  (sodalis)

210. protoporphyrinogen oxidase (aerobic) (SOD_PPPGO)
   1.5 O2 + Protoporphyrinogen IX → 3 H2O + Protoporphyrin  (sodalis)

211. uroporphyrinogen methyltransferase (SOD_UPP3MT)
   2 S-Adenosyl-L-methionine + Uroporphyrinogen III → H+ + 2 S-Adenosyl-L-homocysteine + dihydrosirohydrochlorin  (sodalis)

212. sirohydrochlorin dehydrogenase (NAD) (SOD_SHCHD2)
   NAD+ + dihydrosirohydrochlorin → H+ + NADH + sirohydrochlorin  (sodalis)

213. sirohydrochlorin ferrochelatase (SOD_SHCHF)
   Fe2+ + sirohydrochlorin → 3 H+ + Siroheme  (sodalis)

214. gamma-glutamylcysteine synthetase (SOD_GLUCYS)
   L-Glutamate + ATP + L-Cysteine → H+ + ADP + Phosphate + gamma-L-Glutamyl-L-cysteine  (sodalis)

215. glutamate racemase (SOD_GLUR)
   L-Glutamate ⇌ D-Glutamate  (sodalis)

216. UDP-N-acetylmuramoyl-L-alanyl-D-glutamate synthetase (SOD_UAMAGS)
   ATP + UDP-N-acetylmuramoyl-L-alanine + D-Glutamate → H+ + ADP + Phosphate + UDP-N-acetylmuramoyl-L-alanyl-D-glutamate  (sodalis)

217. UDP-N-acetylmuramoyl-L-alanyl-D-glutamyl-meso-2,6-diaminopimelate synthetase (SOD_UAAGDS)
   ATP + meso-2,6-Diaminoheptanedioate + UDP-N-acetylmuramoyl-L-alanyl-D-glutamate → H+ + ADP + Phosphate + UDP-N-acetylmuramoyl-L-alanyl-D-gamma-glutamyl-meso-2,6-diaminopimelate  (sodalis)

218. UDP-N-acetylmuramoyl-L-alanyl-D-glutamyl-meso-2,6-diaminopimeloyl-D-alanyl-D-alanine synthetase (SOD_UGMDDS)
   ATP + UDP-N-acetylmuramoyl-L-alanyl-D-gamma-glutamyl-meso-2,6-diaminopimelate + D-Alanyl-D-alanine → H+ + ADP + Phosphate + UDP-N-acetylmuramoyl-L-alanyl-D-glutamyl-meso-2,6-diaminopimeloyl-D-alanyl-D-alanine  (sodalis)

219. anthranilate phosphoribosyltransferase (SOD_ANPRT)
   5-Phospho-alpha-D-ribose 1-diphosphate + Anthranilate → Diphosphate + N-(5-Phospho-D-ribosyl)anthranilate  (sodalis)

220. phosphoribosylanthranilate isomerase (irreversible) (SOD_PRAIi)
   N-(5-Phospho-D-ribosyl)anthranilate → 1-(2-Carboxyphenylamino)-1-deoxy-D-ribulose 5-phosphate  (sodalis)

221. indole-3-glycerol-phosphate synthase (SOD_IGPS)
   H+ + 1-(2-Carboxyphenylamino)-1-deoxy-D-ribulose 5-phosphate → H2O + CO2 + C'-(3-Indolyl)-glycerol 3-phosphate  (sodalis)

222. tryptophan synthase (indoleglycerol phosphate) (SOD_TRPS3)
   C'-(3-Indolyl)-glycerol 3-phosphate → Glyceraldehyde 3-phosphate + Indole  (sodalis)

223. transketolase (SOD_TKT1)
   alpha-D-Ribose 5-phosphate + D-Xylulose 5-phosphate ⇌ Glyceraldehyde 3-phosphate + Sedoheptulose 7-phosphate  (sodalis)

224. transaldolase (SOD_TALA)
   Glyceraldehyde 3-phosphate + Sedoheptulose 7-phosphate ⇌ D-Erythrose 4-phosphate + D-Fructose 6-phosphate  (sodalis)

225. 3-deoxy-D-arabino-heptulosonate 7-phosphate synthetase (SOD_DDPA)
   H2O + D-Erythrose 4-phosphate + Phosphoenolpyruvate → Phosphate + 2-Dehydro-3-deoxy-D-arabino-heptonate 7-phosphate  (sodalis)

226. 3-dehydroquinate synthase (SOD_DHQS)
   2-Dehydro-3-deoxy-D-arabino-heptonate 7-phosphate → Phosphate + 3-Dehydroquinate  (sodalis)

227. 3-dehydroquinate dehydratase, irreversible (SOD_DHQTi)
   3-Dehydroquinate → H2O + 3-Dehydroshikimate  (sodalis)

228. shikimate dehydrogenase (SOD_SHK3Dr)
   H+ + NADPH + 3-Dehydroshikimate ⇌ NADP+ + Shikimate  (sodalis)

229. shikimate kinase (SOD_SHKK)
   ATP + Shikimate → H+ + ADP + Shikimate 5-phosphate  (sodalis)

230. 3-phosphoshikimate 1-carboxyvinyltransferase (SOD_PSCVT)
   Phosphoenolpyruvate + Shikimate 5-phosphate ⇌ Phosphate + 5-O-(1-Carboxyvinyl)-3-phosphoshikimate  (sodalis)

231. chorismate synthase (SOD_CHORS)
   5-O-(1-Carboxyvinyl)-3-phosphoshikimate → Phosphate + chorismate  (sodalis)

232. anthranilate synthase (SOD_ANS)
   L-Glutamine + chorismate → L-Glutamate + H+ + Pyruvate + Anthranilate  (sodalis)

233. dihydrodipicolinate synthase (SOD_DHDPS)
   Pyruvate + L-Aspartate 4-semialdehyde → 2 H2O + H+ + 2,3-Dihydrodipicolinate  (sodalis)

234. dihydrodipicolinate reductase (NADPH) (SOD_DHDPRy)
   H+ + NADPH + 2,3-Dihydrodipicolinate → NADP+ + 2,3,4,5-Tetrahydrodipicolinate  (sodalis)

235. pyruvate dehydrogenase (SOD_PDH)
   NAD+ + Pyruvate + CoA → NADH + Acetyl-CoA + CO2  (sodalis)

236. glucosamine-1-phosphate N-acetyltransferase (SOD_G1PACT)
   Acetyl-CoA + D-Glucosamine 1-phosphate → H+ + CoA + N-Acetyl-D-glucosamine 1-phosphate  (sodalis)

237. UDP-N-acetylglucosamine diphosphorylase (SOD_UAGDP)
   H+ + UTP + N-Acetyl-D-glucosamine 1-phosphate → Diphosphate + UDP-N-acetyl-D-glucosamine  (sodalis)

238. UDP-N-acetylglucosamine 1-carboxyvinyltransferase (SOD_UAGCVT)
   Phosphoenolpyruvate + UDP-N-acetyl-D-glucosamine → Phosphate + UDP-N-acetyl-3-O-(1-carboxyvinyl)-D-glucosamine  (sodalis)

239. UDP-N-acetylenolpyruvoylglucosamine reductase (SOD_UAPGR)
   H+ + NADPH + UDP-N-acetyl-3-O-(1-carboxyvinyl)-D-glucosamine → NADP+ + UDP-N-acetylmuramate  (sodalis)

240. UDP-N-acetylmuramoyl-L-alanine synthetase (SOD_UAMAS)
   L-Alanine + ATP + UDP-N-acetylmuramate → H+ + ADP + Phosphate + UDP-N-acetylmuramoyl-L-alanine  (sodalis)

241. UDP-N-acetylglucosamine acyltransferase (SOD_UAGAAT)
   UDP-N-acetyl-D-glucosamine + (R)-3-Hydroxytetradecanoyl-[acyl-carrier protein] ⇌ acyl carrier protein + UDP-3-O-(3-hydroxytetradecanoyl)-N-acetylglucosamine  (sodalis)

242. Malonyl-CoA-ACP transacylase (SOD_MCOATA)
   Malonyl-CoA + acyl carrier protein ⇌ CoA + Malonyl-[acyl-carrier protein]  (sodalis)

243. 3-Oxo-glutaryl-[ACP] methyl ester synthase (SOD_OGMEACPS)
   H+ + malonyl-CoA methyl ester + Malonyl-[acyl-carrier protein] → CoA + CO2 + 3-Oxo-glutaryl-[acyl-carrier protein] methyl ester  (sodalis)

244. 3-Oxo-glutaryl-[ACP] methyl ester reductase (SOD_OGMEACPR)
   H+ + NADPH + 3-Oxo-glutaryl-[acyl-carrier protein] methyl ester → NADP+ + 3-Hydroxyglutaryl-[acyl-carrier protein] methyl ester  (sodalis)

245. 3-Oxo-glutaryl-[ACP] methyl ester dehydratase (SOD_OGMEACPD)
   3-Hydroxyglutaryl-[acyl-carrier protein] methyl ester → H2O + Enoylglutaryl-[acyl-carrier protein] methyl ester  (sodalis)

246. Enoylglutaryl-[ACP] methyl ester reductase (SOD_EGMEACPR)
   H+ + NADPH + Enoylglutaryl-[acyl-carrier protein] methyl ester → NADP+ + Glutaryl-[acyl-carrier protein] methyl ester  (sodalis)

247. 3-Oxo-pimeloyl-[ACP] methyl ester synthase (SOD_OPMEACPS)
   H+ + Malonyl-[acyl-carrier protein] + Glutaryl-[acyl-carrier protein] methyl ester → CO2 + acyl carrier protein + 3-Oxo-pimeloyl-[acyl-carrier protein] methyl ester  (sodalis)

248. Acetyl-CoA ACP transacylase (SOD_ACOATA)
   Acetyl-CoA + acyl carrier protein ⇌ CoA + Acetyl-ACP  (sodalis)

249. beta-ketoacyl-ACP synthase (SOD_KAS14)
   H+ + Malonyl-[acyl-carrier protein] + Acetyl-ACP → CO2 + acyl carrier protein + Acetoacetyl-ACP  (sodalis)

250. 3-oxoacyl-[acyl-carrier-protein] reductase (n-C4:0) (SOD_3OAR40)
   H+ + NADPH + Acetoacetyl-ACP ⇌ NADP+ + (3R)-3-Hydroxyacyl-[acyl-carrier protein]  (sodalis)

251. 3-hydroxyacyl-[acyl-carrier-protein] dehydratase (n-C4:0) (SOD_3HAD40)
   (3R)-3-Hydroxyacyl-[acyl-carrier protein] → H2O + But-2-enoyl-[acyl-carrier protein]  (sodalis)

252. enoyl-[acyl-carrier-protein] reductase (NADH) (n-C4:0) (SOD_EAR40x)
   H+ + NADH + But-2-enoyl-[acyl-carrier protein] → NAD+ + Butyryl-ACP (n-C4:0ACP)  (sodalis)

253. 3-oxoacyl-[acyl-carrier-protein] synthase (n-C6:0) (SOD_3OAS60)
   H+ + Malonyl-[acyl-carrier protein] + Butyryl-ACP (n-C4:0ACP) → CO2 + acyl carrier protein + 3-Oxohexanoyl-[acyl-carrier protein]  (sodalis)

254. 3-oxoacyl-[acyl-carrier-protein] reductase (n-C6:0) (SOD_3OAR60)
   H+ + NADPH + 3-Oxohexanoyl-[acyl-carrier protein] ⇌ NADP+ + (R)-3-Hydroxyhexanoyl-[acyl-carrier protein]  (sodalis)

255. 3-hydroxyacyl-[acyl-carrier-protein] dehydratase (n-C6:0) (SOD_3HAD60)
   (R)-3-Hydroxyhexanoyl-[acyl-carrier protein] → H2O + trans-Hex-2-enoyl-[acyl-carrier protein]  (sodalis)

256. enoyl-[acyl-carrier-protein] reductase (NADH) (n-C6:0) (SOD_EAR60x)
   H+ + NADH + trans-Hex-2-enoyl-[acyl-carrier protein] → NAD+ + Hexanoyl-ACP (n-C6:0ACP)  (sodalis)

257. 3-oxoacyl-[acyl-carrier-protein] synthase (n-C8:0) (SOD_3OAS80)
   H+ + Malonyl-[acyl-carrier protein] + Hexanoyl-ACP (n-C6:0ACP) → CO2 + acyl carrier protein + 3-Oxooctanoyl-[acyl-carrier protein]  (sodalis)

258. 3-oxoacyl-[acyl-carrier-protein] reductase (n-C8:0) (SOD_3OAR80)
   H+ + NADPH + 3-Oxooctanoyl-[acyl-carrier protein] ⇌ NADP+ + (R)-3-Hydroxyoctanoyl-[acyl-carrier protein]  (sodalis)

259. 3-hydroxyacyl-[acyl-carrier-protein] dehydratase (n-C8:0) (SOD_3HAD80)
   (R)-3-Hydroxyoctanoyl-[acyl-carrier protein] → H2O + trans-Oct-2-enoyl-[acyl-carrier protein]  (sodalis)

260. enoyl-[acyl-carrier-protein] reductase (NADH) (n-C8:0) (SOD_EAR80x)
   H+ + NADH + trans-Oct-2-enoyl-[acyl-carrier protein] → NAD+ + Octanoyl-ACP (n-C8:0ACP)  (sodalis)

261. 3-oxoacyl-[acyl-carrier-protein] synthase (n-C10:0) (SOD_3OAS100)
   H+ + Malonyl-[acyl-carrier protein] + Octanoyl-ACP (n-C8:0ACP) → CO2 + acyl carrier protein + 3-Oxodecanoyl-[acyl-carrier protein]  (sodalis)

262. 3-oxoacyl-[acyl-carrier-protein] reductase (n-C10:0) (SOD_3OAR100)
   H+ + NADPH + 3-Oxodecanoyl-[acyl-carrier protein] ⇌ NADP+ + (R)-3-Hydroxydecanoyl-[acyl-carrier protein]  (sodalis)

263. 3-hydroxyacyl-[acyl-carrier-protein] dehydratase (n-C10:0) (SOD_3HAD100)
   (R)-3-Hydroxydecanoyl-[acyl-carrier protein] → H2O + trans-Dec-2-enoyl-[acyl-carrier protein]  (sodalis)

264. enoyl-[acyl-carrier-protein] reductase (NADH) (n-C10:0) (SOD_EAR100x)
   H+ + NADH + trans-Dec-2-enoyl-[acyl-carrier protein] → NAD+ + Decanoyl-ACP (n-C10:0ACP)  (sodalis)

265. 3-oxoacyl-[acyl-carrier-protein] synthase (n-C12:0) (SOD_3OAS120)
   H+ + Malonyl-[acyl-carrier protein] + Decanoyl-ACP (n-C10:0ACP) → CO2 + acyl carrier protein + 3-Oxododecanoyl-[acyl-carrier protein]  (sodalis)

266. 3-oxoacyl-[acyl-carrier-protein] reductase (n-C12:0) (SOD_3OAR120)
   H+ + NADPH + 3-Oxododecanoyl-[acyl-carrier protein] ⇌ NADP+ + (R)-3-Hydroxydodecanoyl-[acyl-carrier protein]  (sodalis)

267. 3-hydroxyacyl-[acyl-carrier-protein] dehydratase (n-C12:0) (SOD_3HAD120)
   (R)-3-Hydroxydodecanoyl-[acyl-carrier protein] → H2O + trans-Dodec-2-enoyl-[acyl-carrier protein]  (sodalis)

268. enoyl-[acyl-carrier-protein] reductase (NADH) (n-C12:0) (SOD_EAR120x)
   H+ + NADH + trans-Dodec-2-enoyl-[acyl-carrier protein] → NAD+ + Dodecanoyl-ACP (n-C12:0ACP)  (sodalis)

269. 3-oxoacyl-[acyl-carrier-protein] synthase (n-C14:0) (SOD_3OAS140)
   H+ + Malonyl-[acyl-carrier protein] + Dodecanoyl-ACP (n-C12:0ACP) → CO2 + acyl carrier protein + 3-Oxotetradecanoyl-[acyl-carrier protein]  (sodalis)

270. 3-oxoacyl-[acyl-carrier-protein] reductase (n-C14:0) (SOD_3OAR140)
   H+ + NADPH + 3-Oxotetradecanoyl-[acyl-carrier protein] ⇌ NADP+ + (R)-3-Hydroxytetradecanoyl-[acyl-carrier protein]  (sodalis)

271. 3-hydroxyacyl-[acyl-carrier-protein] dehydratase (n-C14:0) (SOD_3HAD140)
   (R)-3-Hydroxytetradecanoyl-[acyl-carrier protein] → H2O + trans-Tetradec-2-enoyl-[acyl-carrier protein]  (sodalis)

272. enoyl-[acyl-carrier-protein] reductase (NADH) (n-C14:0) (SOD_EAR140x)
   H+ + NADH + trans-Tetradec-2-enoyl-[acyl-carrier protein] → NAD+ + Myristoyl-ACP (n-C14:0ACP)  (sodalis)

273. 3-oxoacyl-[acyl-carrier-protein] synthase (n-C16:0) (SOD_3OAS160)
   H+ + Malonyl-[acyl-carrier protein] + Myristoyl-ACP (n-C14:0ACP) → CO2 + acyl carrier protein + 3-Oxohexadecanoyl-[acyl-carrier protein]  (sodalis)

274. 3-oxoacyl-[acyl-carrier-protein] reductase (n-C16:0) (SOD_3OAR160)
   H+ + NADPH + 3-Oxohexadecanoyl-[acyl-carrier protein] ⇌ NADP+ + R-3-hydroxypalmitoyl-[acyl-carrier protein]  (sodalis)

275. 3-hydroxyacyl-[acyl-carrier-protein] dehydratase (n-C16:0) (SOD_3HAD160)
   R-3-hydroxypalmitoyl-[acyl-carrier protein] → H2O + trans-Hexadec-2-enoyl-[acyl-carrier protein]  (sodalis)

276. enoyl-[acyl-carrier-protein] reductase (NADH) (n-C16:0) (SOD_EAR160x)
   H+ + NADH + trans-Hexadec-2-enoyl-[acyl-carrier protein] → NAD+ + Palmitoyl-ACP (n-C16:0ACP)  (sodalis)

277. 3-oxoacyl-[acyl-carrier-protein] synthase (n-C18:0) (SOD_3OAS180)
   H+ + Malonyl-[acyl-carrier protein] + Palmitoyl-ACP (n-C16:0ACP) → CO2 + acyl carrier protein + 3-Oxooctadecanoyl-[acyl-carrier protein]  (sodalis)

278. 3-oxoacyl-[acyl-carrier-protein] reductase (n-C18:0) (SOD_3OAR180)
   H+ + NADPH + 3-Oxooctadecanoyl-[acyl-carrier protein] ⇌ NADP+ + (R)-3-Hydroxyoctadecanoyl-[acyl-carrier protein]  (sodalis)

279. 3-hydroxyacyl-[acyl-carrier-protein] dehydratase (n-C18:0) (SOD_3HAD180)
   (R)-3-Hydroxyoctadecanoyl-[acyl-carrier protein] → H2O + trans-octadec-2-enoyl-[acyl-carrier protein]  (sodalis)

280. enoyl-[acyl-carrier-protein] reductase (NADH) (n-C18:0) (SOD_EAR180x)
   H+ + NADH + trans-octadec-2-enoyl-[acyl-carrier protein] → NAD+ + Octadecanoyl-ACP (n-C18:0ACP)  (sodalis)

281. acyl-(acyl carrier protein):phosphate acyltransferase (C18:0) (SOD_ACPPAT180)
   H+ + Phosphate + Octadecanoyl-ACP (n-C18:0ACP) → acyl carrier protein + Octadecanoyl-phosphate (n-C18:0)  (sodalis)

282. acyl-phosphate:glycerol-3-phosphate acyltransferase (C18:0) (SOD_APG3PAT180)
   Glycerol 3-phosphate + Octadecanoyl-phosphate (n-C18:0) → H+ + Phosphate + 1-octadecanoyl-sn-glycerol 3-phosphate  (sodalis)

283. 1-octadecanoyl-sn-glycerol 3-phosphate O-acyltransferase (n-C18:0) (SOD_AGPAT180)
   Octadecanoyl-ACP (n-C18:0ACP) + 1-octadecanoyl-sn-glycerol 3-phosphate → acyl carrier protein + 1,2-dioctadecanoyl-sn-glycerol 3-phosphate  (sodalis)

284. CDP-diacylglycerol synthetase (n-C18:0) (SOD_DASYN180)
   H+ + CTP + 1,2-dioctadecanoyl-sn-glycerol 3-phosphate → Diphosphate + CDP-1,2-dioctadecanoylglycerol  (sodalis)

285. Phosphatidylglycerol synthase (n-C18:0) (SOD_PGSA180)
   Glycerol 3-phosphate + CDP-1,2-dioctadecanoylglycerol → H+ + CMP + Phosphatidylglycerophosphate (dioctadecanoyl, n-C18:0)  (sodalis)

286. phosphatidylglycerol phosphate phosphatase (n-C18:0) (SOD_PGPP180)
   H2O + Phosphatidylglycerophosphate (dioctadecanoyl, n-C18:0) → Phosphate + Phosphatidylglycerol (dioctadecanoyl, n-C18:0)  (sodalis)

287. cardiolipin synthase (periplasmic, n-C18:0) (SOD_CLPNS180pp)
   2 Phosphatidylglycerol (dioctadecanoyl, n-C18:0) → Glycerol + cardiolipin (tetraoctadecanoyl, n-C18:0)  (sodalis)

288. Phosphatidylserine syntase (n-C18:0) (SOD_PSSA180)
   L-Serine + CDP-1,2-dioctadecanoylglycerol → H+ + CMP + phosphatidylserine (dioctadecanoyl, n-C18:0)  (sodalis)

289. Phosphatidylserine decarboxylase (n-C18:0) (SOD_PSD180)
   H+ + phosphatidylserine (dioctadecanoyl, n-C18:0) → CO2 + phosphatidylethanolamine (dioctadecanoyl, n-C18:0)  (sodalis)

290. CDP-Diacylglycerol pyrophostatase (n-C18:0) (SOD_CDAPPA180)
   H2O + CDP-1,2-dioctadecanoylglycerol → 2 H+ + CMP + 1,2-dioctadecanoyl-sn-glycerol 3-phosphate  (sodalis)

291. Phosphatidate phosphatase (n-C18:0) (SOD_PAPA180)
   H2O + 1,2-dioctadecanoyl-sn-glycerol 3-phosphate → Phosphate + 1,2-Diacyl-sn-glycerol (dioctadecanoyl, n-C18:0)  (sodalis)

292. glycerol-3-phosphate acyltransferase (C18:0) (SOD_G3PAT180)
   Octadecanoyl-ACP (n-C18:0ACP) + Glycerol 3-phosphate → acyl carrier protein + 1-octadecanoyl-sn-glycerol 3-phosphate  (sodalis)

293. enoyl-[acyl-carrier-protein] reductase (NADPH) (n-C18:0) (SOD_EAR180y)
   H+ + NADPH + trans-octadec-2-enoyl-[acyl-carrier protein] → NADP+ + Octadecanoyl-ACP (n-C18:0ACP)  (sodalis)

294. acyl-(acyl carrier protein):phosphate acyltransferase (C16:0) (SOD_ACPPAT160)
   H+ + Phosphate + Palmitoyl-ACP (n-C16:0ACP) → acyl carrier protein + Hexadecanoyl-phosphate (n-C16:0)  (sodalis)

295. acyl-phosphate:glycerol-3-phosphate acyltransferase (C16:0) (SOD_APG3PAT160)
   Glycerol 3-phosphate + Hexadecanoyl-phosphate (n-C16:0) → H+ + Phosphate + 1-hexadecanoyl-sn-glycerol 3-phosphate  (sodalis)

296. 1-hexadecanoyl-sn-glycerol 3-phosphate O-acyltransferase (n-C16:0) (SOD_AGPAT160)
   Palmitoyl-ACP (n-C16:0ACP) + 1-hexadecanoyl-sn-glycerol 3-phosphate → acyl carrier protein + 1,2-dihexadecanoyl-sn-glycerol 3-phosphate  (sodalis)

297. CDP-diacylglycerol synthetase (n-C16:0) (SOD_DASYN160)
   H+ + CTP + 1,2-dihexadecanoyl-sn-glycerol 3-phosphate → Diphosphate + CDP-1,2-dihexadecanoylglycerol  (sodalis)

298. Phosphatidylglycerol synthase (n-C16:0) (SOD_PGSA160)
   Glycerol 3-phosphate + CDP-1,2-dihexadecanoylglycerol → H+ + CMP + Phosphatidylglycerophosphate (dihexadecanoyl, n-C16:0)  (sodalis)

299. phosphatidylglycerol phosphate phosphatase (n-C16:0) (SOD_PGPP160)
   H2O + Phosphatidylglycerophosphate (dihexadecanoyl, n-C16:0) → Phosphate + Phosphatidylglycerol (dihexadecanoyl, n-C16:0)  (sodalis)

300. cardiolipin synthase (periplasmic, n-C16:0) (SOD_CLPNS160pp)
   2 Phosphatidylglycerol (dihexadecanoyl, n-C16:0) → Glycerol + cardiolipin (tetrahexadecanoyl, n-C16:0)  (sodalis)

301. apolipoprotein N-acyltransferase (phosphatidylglycerol, periplasm) (SOD_ALPATG160pp)
   Phosphatidylglycerol (dihexadecanoyl, n-C16:0) + applipoprotein → 2-Acyl-sn-glycero-3-phosphoglycerol (n-C16:0) + lipoprotein  (sodalis)

302. Phosphatidylserine syntase (n-C16:0) (SOD_PSSA160)
   L-Serine + CDP-1,2-dihexadecanoylglycerol → H+ + CMP + phosphatidylserine (dihexadecanoyl, n-C16:0)  (sodalis)

303. Phosphatidylserine decarboxylase (n-C16:0) (SOD_PSD160)
   H+ + phosphatidylserine (dihexadecanoyl, n-C16:0) → CO2 + phosphatidylethanolamine (dihexadecanoyl, n-C16:0)  (sodalis)

304. apolipoprotein N-acyltransferase (phosphatidylethanolamine, periplasm) (SOD_ALPATE160pp)
   phosphatidylethanolamine (dihexadecanoyl, n-C16:0) + applipoprotein → lipoprotein + 2-Acyl-sn-glycero-3-phosphoethanolamine (n-C16:0)  (sodalis)

305. CDP-Diacylglycerol pyrophostatase (n-C16:0) (SOD_CDAPPA160)
   H2O + CDP-1,2-dihexadecanoylglycerol → 2 H+ + CMP + 1,2-dihexadecanoyl-sn-glycerol 3-phosphate  (sodalis)

306. Phosphatidate phosphatase (n-C16:0) (SOD_PAPA160)
   H2O + 1,2-dihexadecanoyl-sn-glycerol 3-phosphate → Phosphate + 1,2-Diacyl-sn-glycerol (dihexadecanoyl, n-C16:0)  (sodalis)

307. glycerol-3-phosphate acyltransferase (C16:0) (SOD_G3PAT160)
   Palmitoyl-ACP (n-C16:0ACP) + Glycerol 3-phosphate → acyl carrier protein + 1-hexadecanoyl-sn-glycerol 3-phosphate  (sodalis)

308. enoyl-[acyl-carrier-protein] reductase (NADPH) (n-C16:0) (SOD_EAR160y)
   H+ + NADPH + trans-Hexadec-2-enoyl-[acyl-carrier protein] → NADP+ + Palmitoyl-ACP (n-C16:0ACP)  (sodalis)

309. acyl-(acyl carrier protein):phosphate acyltransferase (C14:0) (SOD_ACPPAT140)
   H+ + Phosphate + Myristoyl-ACP (n-C14:0ACP) → acyl carrier protein + Tetradecanoyl-phosphate (n-C14:0)  (sodalis)

310. acyl-phosphate:glycerol-3-phosphate acyltransferase (C14:0) (SOD_APG3PAT140)
   Glycerol 3-phosphate + Tetradecanoyl-phosphate (n-C14:0) → H+ + Phosphate + 1-tetradecanoyl-sn-glycerol 3-phosphate  (sodalis)

311. 1-tetradecanoyl-sn-glycerol 3-phosphate O-acyltransferase (n-C14:0) (SOD_AGPAT140)
   Myristoyl-ACP (n-C14:0ACP) + 1-tetradecanoyl-sn-glycerol 3-phosphate → acyl carrier protein + 1,2-ditetradecanoyl-sn-glycerol 3-phosphate  (sodalis)

312. CDP-diacylglycerol synthetase (n-C14:0) (SOD_DASYN140)
   H+ + CTP + 1,2-ditetradecanoyl-sn-glycerol 3-phosphate → Diphosphate + CDP-1,2-ditetradecanoylglycerol  (sodalis)

313. Phosphatidylglycerol synthase (n-C14:0) (SOD_PGSA140)
   Glycerol 3-phosphate + CDP-1,2-ditetradecanoylglycerol → H+ + CMP + Phosphatidylglycerophosphate (ditetradecanoyl, n-C14:0)  (sodalis)

314. phosphatidylglycerol phosphate phosphatase (n-C14:0) (SOD_PGPP140)
   H2O + Phosphatidylglycerophosphate (ditetradecanoyl, n-C14:0) → Phosphate + Phosphatidylglycerol (ditetradecanoyl, n-C14:0)  (sodalis)

315. cardiolipin synthase (periplasmic, n-C14:0) (SOD_CLPNS140pp)
   2 Phosphatidylglycerol (ditetradecanoyl, n-C14:0) → Glycerol + cardiolipin (tetratetradecanoyl, n-C14:0)  (sodalis)